Base catalyzed intramolecular aldol pathway C
Formal synthesis of salinosporamide A via NHC-catalyzed intramolecular lactonization. Justin R. Struble, et al. Tetrahedron. ;65(26):4957-4967. PMC2896295, SF3
